calcein AM
Danio rerio, Comparative Toxicogenomics Database, MeSH C085925

Interactions in context:
- ABCC2 protein results in decreased abundance of calcein AM (PMID 21266201)
- verlukast inhibits the reaction [ABCC2 protein results in decreased abundance of calcein AM] (PMID 21266201)
